COM2 (SGD:S000000932)
GO-CAM causal activity model. Organism: Saccharomyces cerevisiae S288C.

Annotated activities:
- COM2 has zinc ion binding [automatically integrated combinatorial: PMID 30358795]
Other statements:
- COM2 has no recorded location [no data found: GO_REF:0000015]